GNAT1 (G protein subunit alpha transducin 1)
Bos taurus, PhosphoSitePlus regulatory sites

Protein type: G protein; G protein, heterotrimeric; G protein, heterotrimeric alpha G((i/o/t/z))
UniProt: P04695

Modified sites with a known effect (1):
- Y142 phosphorylation: CFDRASEyQLNDSAG | domain G-alpha | function: molecular association, regulation | protein binding: Src (induced) | note: Tyrosine phosphorylation of GNAT1 increases association with Src. | PMID 11032890
